Pathway figure: Differential effects of leptin and adiponectin in vascular endothelium
Paper: Differential Effects of Leptin and Adiponectin in Endothelial Angiogenesis. Raghu Adya, et al. J Diabetes Res. 2015;2015:648239. PMC4310451, F3
Automatic matches of the figure's words to Homo sapiens gene names (unchecked): CRP, ADIPOR2, IRS2, JAK2, STAT3, VCAM1

Caption: Differential effects of leptin and adiponectin in vascular endothelium. Dual effects of gAD and fAD on endothelium with and without inflammatory stimuli. Circulating fAD gets cleaved by leucocyte elastase (secreted from neutrophils) releasing globular domain (gAD) fraction. AdipoR1 and AdipoR2 receptors following engagement with fAD, signals downstream activating the following pathways (a) AMPK, (b) cAMP-PKA, (c) MAPK, and (d) PI3K-Akt. Activation of cAMP-PKA/AMPK causes increased NO production, decreased ROS generation, suppression of NF-κβ pathway leading to reduction in IL-18, and endothelial adhesion molecule expression. These events collectively lead to a decrease in EC permeability, motility, and migration. Activation of AMPK/PI-3k/Akt signalling pathway specifically leads to eNOS phosphorylation and NO release. In vitro studies have shown that gAD independently activates NF-κβ via AdipoR1/AMPK-Akt pathway. Proangiogenic/inflammatory effects of gAD have been shown to involve AMPK-Akt pathways. However, these pathways (AMPK-Akt) also contribute to an opposite effect of gAD in coexisting states of hyperglycaemia and inflammation. In hyperglycaemic and hyperinsulinaemic states, gAD improves endothelial dysfunction via activation of Akt-AMP-eNOS pathways and suppression of endothelial ROS generation via inhibition of NF-κβ signalling. The binding of leptin to its receptor (OB-Rb) leads to the phosphorylation of Ob-R/JAK2 complex. Subsequent activation of downstream signalling cascades including PI3k/Akt-STAT3 activation results in transcription of genes [MCP-1, TNF-α, IL-6/-2, and endothelin-1] involved in proatherogenic/angiogenic and inflammatory effects, potentiating endothelial proliferation. Additionally, leptin signalling in ECs also activates endothelial cell adhesion molecules, MMPs, and VEGF resulting in impaired endothelium-dependent vasodilatation promoting hypertension and atherosclerosis.
